EC 1.14.13, With NADH or NADPH as one donor, and incorporation of one atom of oxygen (SABIO-RK enzyme)
Class: Oxidoreductases > Acting on paired donors with incorporation of molecular oxygen > With NADH or NADPH as one donor, and incorporation of one atom of oxygen

Reactions measured:
- H+ + NADPH + O2 + Cholesterol <-> H2O + NADP+ + Cholesterol-5alpha,6beta-epoxide
- H+ + NADPH + O2 + Cholesterol <-> H2O + NADP+ + Cholesterol-5beta,6beta-epoxide
- H+ + NADPH + O2 + Androst-4-ene-3,17-dione <-> H2O + NADP+ + 19-Hydroxyandrost-4-ene-3,17-dione
- NADH + H+ + O2 + Estrone <-> NAD+ + H2O + 2-Hydroxyestrone
- H+ + NADPH + O2 + Estrone <-> H2O + NADP+ + 2-Hydroxyestrone
- H+ + NADPH + O2 + Estrone <-> H2O + NADP+ + 16alpha-Hydroxyestrone
- NADH + H+ + O2 + Tyramine <-> NAD+ + H2O + Dopamine
- H+ + NADPH + O2 + Testosterone <-> H2O + NADP+ + 19-Hydroxytestosterone
- NADH + H+ + O2 + Estradiol-17beta <-> NAD+ + H2O + 2-Hydroxyestradiol-17beta
- H+ + NADPH + O2 + Estradiol-17beta <-> H2O + NADP+ + Estriol
- H+ + NADPH + O2 + Estradiol-17beta <-> H2O + NADP+ + 2-Hydroxyestradiol-17beta
- H+ + NADPH + O2 + Ferulate <-> H2O + NADP+ + 5-Hydroxyferulate
- H+ + NADPH + O2 + Indolelactate <-> H2O + NADP+ + 6-Hydroxyindolelactate
- beta-Carotene <-> Zeaxanthin
- H+ + NADPH + O2 + 5-Cholestene <-> H2O + NADP+ + 5,6beta-Epoxy-5beta-cholestane
- H+ + NADPH + 5-Cholestene <-> H2O + NADP+ + 5,6beta-Epoxy-5alpha-cholestane
- H+ + NADPH + O2 + 7alpha-Hydroxycholest-4-en-3-one <-> H2O + NADP+ + 7alpha,12alpha-Dihydroxycholest-4-en-3-one
- H+ + NADPH + O2 + 2-Hexaprenylphenol <-> H2O + NADP+ + 2-Hexaprenyl-6-hydroxyphenol
- H+ + NADPH + O2 + 2-Hexaprenyl-3-methyl-6-methoxy-1,4-benzoquinone <-> H2O + NADP+ + 2-Hexaprenyl-3-methyl-5-hydroxy-6-methoxy-1,4-benzoquinone
- H+ + NADPH + O2 + 2-Octaprenyl-6-methoxyphenol <-> H2O + NADP+ + 2-Octaprenyl-6-methoxy-1,4-benzoquinone
- 2-Hydroxyphenylacetate <-> 2,6-Dihydroxyphenylacetate
- H2O + NADP+ + Nitrite + 1,4-Benzoquinone <-> H+ + NADPH + O2 + p-Nitrophenol
- NADH + H+ + O2 + Toluene-4-sulfonate <-> NAD+ + H2O + 4-Sulfobenzyl alcohol
- NADH + H+ + O2 + p-Xylene <-> NAD+ + H2O + alpha-Hydroxy-p-xylene
- NADH + H+ + O2 + o-Xylene <-> NAD+ + H2O + 2-Methylbenzyl alcohol
- NADH + H+ + O2 + m-Xylene <-> NAD+ + H2O + 3-Methylbenzyl alcohol
- 2 NADH + H+ + O2 + 2,5-Dichlorohydroquinone <-> Cl- + 2 NAD+ + OH- + 5-Chloro-1,2,4-trihydroxybenzene
- 2 NADH + H+ + O2 + 2,4,5-Trichlorophenol <-> Cl- + 2 NAD+ + OH- + 2,5-Dichlorohydroquinone
- NADH + H+ + O2 + 2,6-Dichlorophenol <-> NAD+ + H2O + 2,6-Dichlorohydroquinone
- 2 NADH + H+ + O2 + 2,4,6-Trichlorophenol <-> Cl- + 2 NAD+ + OH- + 2,6-Dichlorohydroquinone
- NADH + H+ + O2 + 2-Hydroxyphenylacetate <-> NAD+ + H2O + Homogentisate
- NADH + H+ + O2 + Phenylacetic acid <-> NAD+ + H2O + 2-Hydroxyphenylacetate
- H+ + NADPH + O2 + FAD + Styrene <-> H2O + NADP+ + FADH2 + Styrene oxide
- NADH + H+ + O2 + Trimethylamine <-> NAD+ + H2O + Trimethylamine N-oxide
- NADH + H+ + O2 + Phenanthracene <-> NAD+ + H2O + Phenanthrene-9,10-oxide
- NADH + H+ + O2 + Phenanthracene <-> NAD+ + H2O + Phenanthrene-1,2-oxide
- NADH + H+ + O2 + Phenanthracene <-> NAD+ + H2O + 1-Phenanthrol
- NAD+ + Reduced FMN <-> NADH + H+ + Riboflavin-5-phosphate
- H+ + NADPH + O2 + 2-Octaprenyl-3-methyl-6-methoxy-1,4-benzoquinone <-> H2O + NADP+ + 2-Octaprenyl-3-methyl-5-hydroxy-6-methoxy-1,4-benzoquinone
- NADH + H+ + O2 + (+)-Limonene <-> NAD+ + OH- + Limonene-1,2-epoxide
- H+ + NADPH + O2 + (1S,4R)-1-Hydroxy-2-oxolimonene <-> OH- + NADP+ + (3R)-3-Isopropenyl-6-oxoheptanoate
- NADH + H+ + O2 + alpha-Pinene <-> NAD+ + H2O + alpha-Pinene-oxide
- H+ + NADPH + O2 + Coniferaldehyde <-> H2O + NADP+ + 5-Hydroxyconiferaldehyde
- H+ + NADPH + O2 + Coniferyl alcohol <-> H2O + NADP+ + 5-Hydroxyconiferyl alcohol
- Tetracenomycin A2 <-> Tetracenomycin C
- NADH + H+ + O2 + 3-(3-Hydroxy-phenyl)-propanoic acid <-> NAD+ + H2O + 3-(2,3-Dihydroxyphenyl)propanoate
- NADH + H+ + O2 + trans-3-Hydroxycinnamate <-> NAD+ + H2O + trans-2,3-Dihydroxycinnamate
- H+ + NADPH + O2 + 4-Methyl-N-methyl-N-(2-phenyl-2H-pyrazol-3-yl)-benzene sulfonamide <-> H2O + NADP+ + 4-Hydroxymethyl-N-methyl-N-(2-phenyl-2H-pyrazol-3-yl)-benzene sulfonamide
- NADH + H+ + FAD <-> NAD+ + FADH2
- NADH + H+ + Riboflavin <-> NAD+ + Reduced riboflavin
- H+ + NADPH + O2 + Chlorzoxazone <-> H2O + NADP+ + 6-Hydroxy-chlorzoxazone
- NADH + H+ + O2 + FAD + Styrene <-> NAD+ + H2O + FADH2 + (S)-Styrene oxide
- NADPH + O2 + Campesterol <-> H2O + NADP+ + 22alpha-Hydroxy-campesterol
- NADPH + O2 + Campestanol <-> H2O + NADP+ + 6-Deoxocathasterone
- H+ + NADPH + O2 + 4-Hydroxybenzoate <-> H2O + NADP+ + 2,5-Dihydroxybenzoate
- H+ + NADPH + O2 + Ethionamide <-> H2O + NADP+ + Ethionamide-S-oxide
- NADPH + O2 + N-Nitrosodimethylamine <-> H2O + NADP+ + Formaldehyde + N-Nitrosomethylamine
- H+ + NADPH + O2 + Mephenytoin <-> H2O + NADP+ + 4-Hydroxymephenytoin
- H+ + NADPH + O2 + Retinoate <-> H2O + NADP+ + 4-Hydroxyretinoic acid
- H+ + NADPH + O2 + Retinoate <-> H2O + NADP+ + 18-Hydroxyretinoic acid
- H+ + NADPH + O2 + Retinoate <-> H2O + NADP+ + 3-Hydroxyretinoic acid
- H+ + NADPH + O2 + Retinoate <-> Unknown + H2O + NADP+
- NADPH + O2 + 9-cis-Retinoic acid <-> H+ + H2O + NADP+ + 9-cis-4-Hydroxyretinoic acid
- NADPH + O2 + Tazarotenic acid <-> H+ + H2O + NADP+ + Tazarotenic acid sulfoxide
- NADPH + O2 + Tazarotenic acid <-> H+ + H2O + NADP+ + Hydroxytazarotenic acid
- H+ + NADPH + O2 + Isopentenyladenine riboside monophosphate <-> H2O + NADP+ + 9-Ribosyl-trans-zeatin 5'-monophosphate
- H+ + NADPH + O2 + Isopentenyladenine riboside diphosphate <-> H2O + NADP+ + 9-Ribosyl-trans-zeatin 5'-diphosphate
- H+ + NADPH + O2 + Isopentenyladenine riboside triphosphate <-> H2O + NADP+ + 9-Ribosyl-trans-zeatin 5'-triphosphate